Perfect Storm: HLA Antibodies, Complement, FcGRs and Endothelium in Transplant Rejection
The Perfect Storm: HLA Antibodies, Complement, FcγRs and Endothelium in Transplant Rejection. Kimberly A. Thomas, et al. Trends Mol Med. ;21(5):319-329. PMC4424065, F1

HLA crosslinking by antibodies of any subclass causes intracellular signaling leading to endothelial cell (EC) activation. Activated ECs express P-selectin, which promotes recruitment of leukocytes via interactions with PSGL-1. Recruited monocytes differentiate into CD68+ macrophages, which can be detected histologically in the capillaries and subendothelial space. Crosslinking of HLA molecules also enhances EC immunogenicity to recipient CD4 T cells, which proliferate and differentiate in response to alloantigen HLA class II. Complement activating antibodies trigger the classical pathway through binding of C1q, resulting in production of anaphylatoxins C3a and C5a, which have the potential to directly augment leukocyte recruitment and T cell alloresponses. Complement activation can be detected by immunohistochemical staining for C4d. Monocytes, neutrophils and NK cells also express FcγRs, which can interact with the heavy chain of HLA antibodies bound to donor ECs. FcγR functions augment leukocyte recruitment, and mediate phagocytosis and antibody-dependent cellular cytotoxicity. Taken together, the pleiotropic functions of HLA antibodies on the allograft ECs cause microvascular inflammation characteristic of antibody-mediated rejection. Antibodies in the figure with the same coloration of the Fc region are of the same subclass, whereas the varied colors within the F(ab′)2 denote unique antigenic specificities.

Candidate Homo sapiens genes, from OCR of the figure and alias matching: CD4, C8B, C3, C1QA, C1QB, SELL, C8G, SELPLG, C8A, SELE, C6, SELP, C9, CD68, C5, C7
